Possible Homo sapiens genes, matched automatically to the figure's text: SHH, LEPR, PPARG

Caption: Lipid metabolism regulatory network proposed for the breast of female chickens at hatching, based on significant DEGs and KEGG pathway analysis. The network involves Hedgehog, TGF-beta, and cytokine–cytokine receptor interaction signaling pathways, through SHH, BMP, and LEPR molecular interactions. These three pathways potentially regulate lipid metabolism via the PPAR signaling pathway
Paper: The regulation of IMF deposition in pectoralis major of fast- and slow- growing chickens at hatching. Lu Liu, et al. J Anim Sci Biotechnol. 2017;8:77. PMC5623058, Fig. 5
Pathway figure: Lipid metabolism regulatory network proposed for the breast of female chickens at hatching, based on significant DEGs and KEGG pathway analysis
